Type: protein
Organism: Homo sapiens

Targets:
- [this protein] up-regulates Proliferation (phenotype) (indirect). PMID 30942439, PMID 23325603
- [this protein] down-regulates Apoptosis (phenotype) (indirect). PMID 30942439
- [this protein] up-regulates the activity of GIT1 by binding. PMID 23325601

Regulator: MAT2B
Identifier: Q9NZL9
Protein name: Methionine adenosyltransferase 2 subunit beta